UMP biosynthesis via de novo pathway in Pelodictyon phaeoclathratiforme (strain DSM 5477 / BU-1)

Class: Pyrimidine metabolism

Sub-pathway: (S)-dihydroorotate from bicarbonate
Step 2 of 3: Aspartate carbamoyltransferase catalytic subunit, gene pyrB (Ppha_2055), UniProt B4SCQ7, EC 2.1.3.2
  carbamoyl phosphate + L-aspartate = N-carbamoyl-L-aspartate + phosphate + H(+) [RHEA:20013]
  Evidence for the pathway: by sequence model
